Text mining of the figure suggests these Homo sapiens genes: TGFB1, MMP9, MMP15, MMP16, MMP17, MMP19, MMP24, MMP28, MMP21, MMP1, MMP2, MMP3, MMP7, MMP8, MMP10, MMP11, MMP12, MMP13, MMP14, MMP23B, MMP20, MMP27, MMP25, PPIA, BSG, TGFBR2, TGFBR1, MAPK3, MAPK1, COL1A1

Caption: Proposed mechanism of CyPA/EMMPRIN axis involvement in TAA associated with MFS.The ECM of thoracic aorta in MFS patients is characterized by fragmented fibrillin-1, which determines TGF-β1 release. Active TGF-β1 binds its receptor and stimulates both the SMAD2/3 (canonical) and ERK1/2 (non-canonical) pathways, leading to the transcription and translation of pro-fibrotic factors, such as collagen and TGF-β1 itself. AngII stimulus leads to the secretion of CyPA, which binds its receptor EMMPRIN. The CyPA/EMMPRIN axis triggers (i) ERK1/2 pathway (non-canonical signaling, shared with TGF-β1), (ii) EMMPRIN, which, in turn, induces MMP activation, and (iii) the expression of typical downstream ERK1/2 pro-fibrotic mediators, involved in tissue remodeling of MFS-associated TAA. The inhibitor MM284 reverses all the deleterious effects of CyPA in MFS-VSMC.
Paper: Cyclophilin A/EMMPRIN Axis Is Involved in Pro-Fibrotic Processes Associated with Thoracic Aortic Aneurysm of Marfan Syndrome Patients. Gianluca L. Perrucci, et al. Cells. 2020 Jan;9(1):154. PMC7016677, Figure 7
Pathway figure: CyPA/EMMPRIN axis involvement in TAA associated with MFS.The ECM of thoracic aorta in MFS patients is characterized by fragmented fibrillin-1, which determines TGFB1 release
